3-oxodecanoyl-CoA (Homo sapiens): relations recorded in Recon X
The pairs below are inferred automatically from reactions and complexes. Any citations are for those, not for the pair itself.

3-oxodecanoyl-CoA is produced from (S)-3-hydroxydecanoyl-CoA [PMID 1550553, 1651711, 7150615, 8188243, 8687463, 9553139 and 2 more]; acetyl-CoA(4-) [PMID 1121274, 1679347, 3194209, 6378901, 8241273]; octanoyl-CoA(4-) [PMID 1121274, 1679347, 3194209, 6378901, 8241273].
3-oxodecanoyl-CoA is used to produce (S)-3-hydroxydecanoyl-CoA [PMID 1550553, 1651711, 7150615, 8188243, 8687463, 9553139 and 2 more]; acetyl-CoA(4-) [PMID 1121274, 1550553, 1679347, 3194209, 6378901, 8241273]; octanoyl-CoA(4-) [PMID 1121274, 1679347, 3194209, 6378901, 8241273].
3-oxodecanoyl-CoA reacts with coenzyme A(4-) [PMID 1121274, 1550553, 1679347, 3194209, 6378901, 8241273].